Organism: Homo sapiens
EC: 3.1.1.7

## Function
Terminates signal transduction at the neuromuscular junction by rapid hydrolysis of the acetylcholine released into the synaptic cleft. Role in neuronal apoptosis.

## Reactions catalysed
Acetylcholine  => Choline

Enzyme or complex: Acetylcholinesterase (ACHE, UniProt P22303)